Spermidine/putrescine transport system permease protein potC (potC, b1124, UniProt P0AFK6)

Organism: Escherichia coli K-12 MG1655
Location: Cell inner membrane; Multi-pass membrane protein
General function: Involved in transporter activity
Specific function: Required for the activity of the bacterial periplasmic transport system of putrescine and spermidine

Metabolites
Adenosine triphosphate; ADP; Hydrogen ion; Phosphate; Putrescine; Spermidine; Water

Gene Ontology
Component: cell part; membrane
Function: transporter activity
Process: establishment of localization; transport

References
PMID 9278503, PMID 15919996, PMID 1939142, PMID 16738553, PMID 8905232